Pathway figure: The nitrogen cycle
Paper: Transferable Denitrification Capability of Thermus thermophilus. Laura Alvarez, et al. Appl Environ Microbiol. 2014 Jan;80(1):19-28. PMC3911032, F1

Caption: The nitrogen cycle. Denitrification consists of the sequential reduction of nitrogen to dinitrogen. The enzymes involved in the denitrification pathway are listed next to the reaction they catalyze. Nitrite can be alternatively reduced through the ammonification process. Nitrification proceeds from ammonia to nitrite via hydroxylamine (NH2OH). Ammonia can also be oxidized to dinitrogen during the anammox process (anaerobic ammonium oxidation). Finally, nitrogen fixation is responsible for incorporating the gaseous dinitrogen into the cycle as assimilable compounds.
